Hypothesis of the mechanism of IDH mutant gliomas
Comprehensive Metabolomic Analysis of IDH1R132H Clinical Glioma Samples Reveals Suppression of β-oxidation Due to Carnitine Deficiency. Satsuki Miyata, et al. Sci Rep. 2019;9:9787. PMC6611790, F5

The hypothesis of the mechanism of IDH mutant gliomas. (A) 2OG-dependent dioxygenases in carnitine biosynthesis. There are two 2OG-dependent dioxygenases in the carnitine synthetic pathway. Carnitine is produced from gamma-butyrobetaine by gamma-butyrobetaine dioxygenase (BBOX 1) that is the last enzyme in the carnitine synthetic pathway. Trimethyllysine is converted into hydroxytrimethyllysine by trimethyllysine dioxygenase (BBOX 2) that is the first enzyme in the carnitine synthetic pathway. In these chemical reactions, 2OG acts as a cofactor. Reduced levels of 2OG in IDH mutant clinical tissues may lead to decreased carnitine synthesis through inhibition of these enzyme activities. (B) The proposed hypothesis for the mechanism of metabolism in IDH mutant tissues. The IDH mutation has two effects: a tumorigenic effect and a tumor suppressive effect. IDH1 mutant gliomas produce D-2-hydroxyglutarate (D-2HG), resulting in inhibition of 2OG synthesis and downstream metabolic intermediates in the TCA cycle. As a tumorigenic effect, D-2HG produced by mutant IDH causes activation of HIF-1α through the inhibition of PHD (prolyl hydroxylases) activity and the direct inhibition of JHDM (Jumonji C-domain-containing histone demethylases) and TET2 activities. As a tumor suppressive effect, D-2HG inhibits ATP production through at least two ways. D-2HG directly inhibits ATP synthase activity by interaction with ATP5B (ATP synthase β subunit) and reduces ATP production. In addition, β-oxidation in clinical gliomas with IDH mutation is suppressed due to the reduction of carnitine levels. BBOX 1 and BBOX 2 in the carnitine synthetic pathway may be inhibited by high levels of D-2HG and lower levels of 2OG. Oxaloacetic acid could be supplied from pyruvate by pyruvate carboxylase (PC) as an anaplerotic reaction.

Automatic matches of the figure's words to Homo sapiens gene names (unchecked): BBOX1, TET2, PC
